E3 ubiquitin-protein ligase RNF112
KEGG ortholog K25173
Symbol: RNF112
EC: 2.3.2.27

[Functional classification]
- KEGG Orthology (KO) > Brite Hierarchies > Protein families: genetic information processing > Ubiquitin system
- Enzymes > 2. Transferases > 2.3  Acyltransferases > 2.3.2  Aminoacyltransferases > 2.3.2.27  RING-type E3 ubiquitin transferase
- Ubiquitin system > Ubiquitin ligases (E3) > Single Ring-finger type E3 > Other single Ring-finger type E3

[Genes in model organisms]
- Homo sapiens (human): RNF112
- Mus musculus (house mouse): Rnf112
- Rattus norvegicus (rat): Rnf112

[References]
- Seki N et al. cDNA cloning of a human brain finger protein, BFP/ZNF179, a member of the RING finger protein family. DNA Res 6:353-6 (1999) PMID:10574464
